A compound

[Properties]
Formula: C15H17N3O3S
Exact mass: 319.0991
Mol weight: 319.38

This compound is Ro 19-4603.
KEGG compound C13716
Also called: RO19-4603

[Cross-references]
PubChem: 586305
NIKKAJI: J326.611G
